Regulon: cseE regulon
Species: Corynebacterium glutamicum ATCC 13032
Database: Abasy Atlas
Regulator gene: cg1272

Repressed targets (1):
- sigE (cg1271), RNA polymerase sigma factor SigE: weak evidence
